Relations of Homo sapiens CD3E in Comparative Toxicogenomics Database, through Pathway Commons
Gene-to-gene relations here were derived automatically, often by joining two papers through a shared chemical. They need not mean that one gene acts on the other.

CD3E changes the state of BGLAP [PMID 12898515, 17293108, 24792400]; BID [PMID 22615136, 24792400]; CAMP [PMID 15985530, 24792400]; CD14 [PMID 18495781, 24792400]; CDK4 [PMID 16322758, 24792400]; CDKN1B [PMID 16322758, 24792400]; COMT [PMID 24792400, 27450565]; CSF2 [PMID 24792400, 25773153]; CTNNB1 [PMID 16051482, 24792400]; CXCL8 [PMID 12753408, 24792400]; CYP1A1 [PMID 22837390, 24792400]; CYP24A1 [PMID 15647825, 15919092, 15992766, 19244278, 20206692, 20371703 and 2 more]; CYP7A1 [PMID 19106115, 20371703, 24792400]; GC [PMID 8370586, 24792400]; HNF4A [PMID 19106115, 20371703, 24792400]; IL1B [PMID 19186073, 24792400, 26091108]; IL2 [PMID 3093070, 8726661, 24792400]; IL6 [PMID 12753408, 24792400]; ITGAM [PMID 18495781, 24792400]; KLK3 [PMID 9231780, 24792400]; MED1 [PMID 15919092, 24792400]; MZF1 [PMID 18495781, 24792400]; NCOA1 [PMID 15489543, 15578590, 15647825, 20371703, 21917910, 22466564 and 2 more]; NCOA2 [PMID 15578590, 19106115, 20371703, 24792400, 25279795]; NCOA3 [PMID 15578590, 15919092, 24792400].
CD3E changes the state of NCOR1 [PMID 19106115, 20371703, 22466564, 24792400]; NCOR2 [PMID 19106115, 20371703, 21917910, 22466564, 24792400]; PPARGC1A [PMID 15908514, 19106115, 20371703, 24792400]; PTH [PMID 16221703, 16316325, 21350317, 24792400]; PTK2 [PMID 1883394, 8125934, 9846481, 10583594, 10677043, 11287959 and 13 more]; RUNX2 [PMID 17293108, 24792400]; RXRA [PMID 15578590, 15647825, 15919092, 15992766, 16204233, 19244278 and 6 more]; SLC30A10 [PMID 24792400, 27107558]; TNF [PMID 19186073, 20089671, 24792400]; TNPO1 [PMID 10843682, 24792400]; TRPV6 [PMID 17293108, 24792400]; TXNIP [PMID 10843682, 24792400]; VDR [PMID 7530193, 9525346, 10470102, 10799658, 10875257, 10927029 and 49 more].
CD3E controls expression of VDR.
CD3E controls production of calcitriol [PMID 24792400].
CD3E is affected by 2,3,7,8-tetrachlorodibenzodioxine [PMID 11007951]; Arsenic [PMID 25304211]; Resveratrol [PMID 23557933]; aflatoxin B1 [PMID 27153756, 30157460]; amphotericin B [PMID 28534445]; benzene [PMID 22214187]; benzo[a]pyrene [PMID 27901495]; calcidiol [PMID 24792400]; calcitriol [PMID 24792400]; cycloheximide [PMID 11007951]; fingolimod hydrochloride [PMID 28662296]; ketoconazole [PMID 24792400]; nickel atom [PMID 25583101]; perfluorohexanesulfonic acid [PMID 25812627]; perfluorononanoic acid [PMID 25812627]; perfluorooctane-1-sulfonic acid [PMID 25812627]; perfluorooctanoic acid [PMID 25812627].
CD3E is in a complex with CD247 [PMID 14681455, 15343367, 16418397, 23348415, 28920588, 29789755 and 2 more]; CD3D [PMID 14681455, 15343367, 29789755, 31461748]; CD3G [PMID 14681455, 15343367, 16418397, 23348415, 28920588, 29789755 and 2 more].